DCAF16: innate immunity interactions
Curated in InnateDB. Organism: Homo sapiens.

- CUL4A interacts with DCAF16 (physical association). affinity chromatography technology, PMID 21145461; affinity chromatography technology, PMID 19295130; anti tag coimmunoprecipitation, epithelial cell, embryonic kidney cell line, PMID 21145461
- ZBTB44 interacts with DCAF16 (physical association). anti bait coimmunoprecipitation, epithelial cell, embryonic kidney cell line, PMID 26186194